MNXR203672: reaction in the MetaNetX namespace

Reaction: UDP + an N(4)-{alpha-Neu5Ac-(2->6)-beta-D-Gal-(1->4)-beta-D-GlcNAc-(1->2)-alpha-D-Man-(1->3)-[beta-D-Gal-(1->4)-6-O-sulfo-beta-D-GlcNAc-(1->3)-beta-D-Gal-(1->4)-beta-D-GlcNAc-(1->3)-beta-D-Gal-(1->4)-beta-D-GlcNAc-(1->2)-alpha-D-Man-(1->6)]-beta-D-Man-(1->4)-beta-D-GlcNAc-(1->4)-beta-D-GlcNAc}-L-asparaginyl-[protein] = UDP-alpha-D-galactose + an N(4)-{alpha-Neu5Ac-(2->6)-beta-D-Gal-(1->4)-beta-D-GlcNAc-(1->2)-alpha-D-Man-(1->3)-[6-O-sulfo-beta-D-GlcNAc-(1->3)-beta-D-Gal-(1->4)-beta-D-GlcNAc-(1->3)-beta-D-Gal-(1->4)-beta-D-GlcNAc-(1->2)-alpha-D-Man-(1->6)]-beta-D-Man-(1->4)-beta-D-GlcNAc-(1->4)-beta-D-GlcNAc}-L-asparaginyl-[protein]
Not balanced or not checked.
Compounds:
- UDP (MNXM1102128; chebi:58223), C9H11N2O12P2, charge -3, SMILES O=C1C=CN([C@@H]2O[C@H](COP(=O)([O-])OP(=O)([O-])[O-])[C@@H](O)[C@H]2O)C(=O)N1
- an N(4)-{alpha-Neu5Ac-(2->6)-beta-D-Gal-(1->4)-beta-D-GlcNAc-(1->2)-alpha-D-Man-(1->3)-[beta-D-Gal-(1->4)-6-O-sulfo-beta-D-GlcNAc-(1->3)-beta-D-Gal-(1->4)-beta-D-GlcNAc-(1->3)-beta-D-Gal-(1->4)-beta-D-GlcNAc-(1->2)-alpha-D-Man-(1->6)]-beta-D-Man-(1->4)-beta-D-GlcNAc-(1->4)-beta-D-GlcNAc}-L-asparaginyl-[protein] (MNXM1563520; rheaG:20033)
- UDP-alpha-D-galactose (MNXM1104754; chebi:66914), C15H22N2O17P2, charge -2, SMILES O=C1C=CN([C@@H]2O[C@H](COP(=O)([O-])OP(=O)([O-])O[C@H]3O[C@H](CO)[C@H](O)[C@H](O)[C@H]3O)[C@@H](O)[C@H]2O)C(=O)N1
- an N(4)-{alpha-Neu5Ac-(2->6)-beta-D-Gal-(1->4)-beta-D-GlcNAc-(1->2)-alpha-D-Man-(1->3)-[6-O-sulfo-beta-D-GlcNAc-(1->3)-beta-D-Gal-(1->4)-beta-D-GlcNAc-(1->3)-beta-D-Gal-(1->4)-beta-D-GlcNAc-(1->2)-alpha-D-Man-(1->6)]-beta-D-Man-(1->4)-beta-D-GlcNAc-(1->4)-beta-D-GlcNAc}-L-asparaginyl-[protein] (MNXM1563524; rheaG:20037)

The same reaction in each source database:
- Rhea 82979: an N(4)-{alpha-Neu5Ac-(2->6)-beta-D-Gal-(1->4)-beta-D-GlcNAc-(1->2)-alpha-D-Man-(1->3)-[6-O-sulfo-beta-D-GlcNAc-(1->3)-beta-D-Gal-(1->4)-beta-D-GlcNAc-(1->3)-beta-D-Gal-(1->4)-beta-D-GlcNAc-(1->2)-alpha-D-Man-(1->6)]-beta-D-Man-(1->4)-beta-D-GlcNAc-(1->4)-beta-D-GlcNAc}-L-asparaginyl-[protein] + UDP-alpha-D-galactose = an N(4)-{alpha-Neu5Ac-(2->6)-beta-D-Gal-(1->4)-beta-D-GlcNAc-(1->2)-alpha-D-Man-(1->3)-[beta-D-Gal-(1->4)-6-O-sulfo-beta-D-GlcNAc-(1->3)-beta-D-Gal-(1->4)-beta-D-GlcNAc-(1->3)-beta-D-Gal-(1->4)-beta-D-GlcNAc-(1->2)-alpha-D-Man-(1->6)]-beta-D-Man-(1->4)-beta-D-GlcNAc-(1->4)-beta-D-GlcNAc}-L-asparaginyl-[protein] + UDP + H(+)
